A biochemical reaction

Equation
N-Cyclohexylformamide <=> Cyclohexyl isocyanide + H2O

Compounds
* H2O (C00001, H2O)
* N-Cyclohexylformamide (C11519, C7H13NO)
* Cyclohexyl isocyanide (C11520, C7H11N)

Substrate-product pairs
* N-Cyclohexylformamide / Cyclohexyl isocyanide (RC01467)

Pathways
* Caprolactam degradation (map00930)
* Microbial metabolism in diverse environments (map01120)

The reaction described above: N-cyclohexylformamide hydro-lyase
KEGG reaction R05771

Enzymes
* cyclohexyl-isocyanide hydratase (EC 4.2.1.103)

Orthologs
* cyclohexyl-isocyanide hydratase (inhA, K18199)

Cross-references
* RHEA: 18200
